Citric Acid
Cavia porcellus, Comparative Toxicogenomics Database, MeSH D019343

Effects on cell and tissue processes:
- [VX-agent affects metabolic process] which results in increased abundance of Citric Acid, in Plasma (PMID 32720192)
